RNF4
Organism: Homo sapiens
Identifier: P78317
Protein name: E3 ubiquitin-protein ligase RNF4

Regulation collected from pathway and interaction resources:
PATZ1 (POZ-, AT hook-, and zinc finger-containing protein 1) inhibits RNF4 [CancerCellMap, Cui2007, HPRD, MPPI, NetPath, SIGNOR, Wang; PMID 11719514, 10713105]
BIRC6+RPS27A complex activates RNF4 [SIGNOR; PMID 34199813]
BIRC6+UBA52 complex activates RNF4 [SIGNOR; PMID 34199813]
BIRC6+UBB complex activates RNF4 [SIGNOR; PMID 34199813]
BIRC6+UBC complex activates RNF4 [SIGNOR; PMID 34199813]
CDK2 (Cyclin-dependent kinase 2) activates RNF4 [PhosphoSite, REACH, RLIMS-P, SIGNOR, Sparser, iPTMnet; PMID 25948581]
RPS27A+UBE2A complex activates RNF4 [SIGNOR; PMID 34199813]
RPS27A+UBE2B complex activates RNF4 [SIGNOR; PMID 34199813]
RPS27A+UBE2C complex activates RNF4 [SIGNOR; PMID 34199813]
RPS27A+UBE2D1 complex activates RNF4 [SIGNOR; PMID 34199813]
RPS27A+UBE2D2 complex activates RNF4 [SIGNOR; PMID 34199813]
RPS27A+UBE2D3 complex activates RNF4 [SIGNOR; PMID 34199813]
RPS27A+UBE2D4 complex activates RNF4 [SIGNOR; PMID 34199813]
RPS27A+UBE2E1 complex activates RNF4 [SIGNOR; PMID 34199813]
RPS27A+UBE2E2 complex activates RNF4 [SIGNOR; PMID 34199813]
RPS27A+UBE2E3 complex activates RNF4 [SIGNOR; PMID 34199813]
RPS27A+UBE2G1 complex activates RNF4 [SIGNOR; PMID 34199813]
RPS27A+UBE2G2 complex activates RNF4 [SIGNOR; PMID 34199813]
RPS27A+UBE2H complex activates RNF4 [SIGNOR; PMID 34199813]
RPS27A+UBE2I complex activates RNF4 [SIGNOR; PMID 34199813]
RPS27A+UBE2J1 complex activates RNF4 [SIGNOR; PMID 34199813]
RPS27A+UBE2J2 complex activates RNF4 [SIGNOR; PMID 34199813]
RPS27A+UBE2K complex activates RNF4 [SIGNOR; PMID 34199813]
RPS27A+UBE2L3 complex activates RNF4 [SIGNOR; PMID 34199813]
RPS27A+UBE2L5 complex activates RNF4 [SIGNOR; PMID 34199813]
RPS27A+UBE2L6 complex activates RNF4 [SIGNOR; PMID 34199813]
RPS27A+UBE2M complex activates RNF4 [SIGNOR; PMID 34199813]
RPS27A+UBE2N complex activates RNF4 [SIGNOR; PMID 34199813]
RPS27A+UBE2NL complex activates RNF4 [SIGNOR; PMID 34199813]
RPS27A+UBE2Q1 complex activates RNF4 [SIGNOR; PMID 34199813]
RPS27A+UBE2Q2 complex activates RNF4 [SIGNOR; PMID 34199813]
RPS27A+UBE2R2 complex activates RNF4 [SIGNOR; PMID 34199813]
RPS27A+UBE2S complex activates RNF4 [SIGNOR; PMID 34199813]
RPS27A+UBE2T complex activates RNF4 [SIGNOR; PMID 34199813]
RPS27A+UBE2U complex activates RNF4 [SIGNOR; PMID 34199813]
RPS27A+UBE2V1 complex activates RNF4 [SIGNOR; PMID 34199813]
RPS27A+UBE2V2 complex activates RNF4 [SIGNOR; PMID 34199813]
RPS27A+UBE2W complex activates RNF4 [SIGNOR; PMID 34199813]
RPS27A+UBE2Z complex activates RNF4 [SIGNOR; PMID 34199813]
UBA52+UBE2A complex activates RNF4 [SIGNOR; PMID 34199813]
UBA52+UBE2B complex activates RNF4 [SIGNOR; PMID 34199813]
UBA52+UBE2C complex activates RNF4 [SIGNOR; PMID 34199813]
UBA52+UBE2D1 complex activates RNF4 [SIGNOR; PMID 34199813]
UBA52+UBE2D2 complex activates RNF4 [SIGNOR; PMID 34199813]
UBA52+UBE2D3 complex activates RNF4 [SIGNOR; PMID 34199813]
UBA52+UBE2D4 complex activates RNF4 [SIGNOR; PMID 34199813]
UBA52+UBE2E1 complex activates RNF4 [SIGNOR; PMID 34199813]
UBA52+UBE2E2 complex activates RNF4 [SIGNOR; PMID 34199813]
UBA52+UBE2E3 complex activates RNF4 [SIGNOR; PMID 34199813]
UBA52+UBE2G1 complex activates RNF4 [SIGNOR; PMID 34199813]
UBA52+UBE2G2 complex activates RNF4 [SIGNOR; PMID 34199813]
UBA52+UBE2H complex activates RNF4 [SIGNOR; PMID 34199813]
UBA52+UBE2I complex activates RNF4 [SIGNOR; PMID 34199813]
UBA52+UBE2J1 complex activates RNF4 [SIGNOR; PMID 34199813]
UBA52+UBE2J2 complex activates RNF4 [SIGNOR; PMID 34199813]
UBA52+UBE2K complex activates RNF4 [SIGNOR; PMID 34199813]
UBA52+UBE2L3 complex activates RNF4 [SIGNOR; PMID 34199813]
UBA52+UBE2L5 complex activates RNF4 [SIGNOR; PMID 34199813]
UBA52+UBE2L6 complex activates RNF4 [SIGNOR; PMID 34199813]
UBA52+UBE2M complex activates RNF4 [SIGNOR; PMID 34199813]
UBA52+UBE2N complex activates RNF4 [SIGNOR; PMID 34199813]
UBA52+UBE2NL complex activates RNF4 [SIGNOR; PMID 34199813]
UBA52+UBE2Q1 complex activates RNF4 [SIGNOR; PMID 34199813]
UBA52+UBE2Q2 complex activates RNF4 [SIGNOR; PMID 34199813]
UBA52+UBE2R2 complex activates RNF4 [SIGNOR; PMID 34199813]
UBA52+UBE2S complex activates RNF4 [SIGNOR; PMID 34199813]
UBA52+UBE2T complex activates RNF4 [SIGNOR; PMID 34199813]
UBA52+UBE2U complex activates RNF4 [SIGNOR; PMID 34199813]
UBA52+UBE2V1 complex activates RNF4 [SIGNOR; PMID 34199813]
UBA52+UBE2V2 complex activates RNF4 [SIGNOR; PMID 34199813]
UBA52+UBE2W complex activates RNF4 [SIGNOR; PMID 34199813]
UBA52+UBE2Z complex activates RNF4 [SIGNOR; PMID 34199813]
UBB+UBE2A complex activates RNF4 [SIGNOR; PMID 34199813]
UBB+UBE2B complex activates RNF4 [SIGNOR; PMID 34199813]
UBB+UBE2C complex activates RNF4 [SIGNOR; PMID 34199813]
UBB+UBE2D1 complex activates RNF4 [SIGNOR; PMID 34199813]
UBB+UBE2D2 complex activates RNF4 [SIGNOR; PMID 34199813]
UBB+UBE2D3 complex activates RNF4 [SIGNOR; PMID 34199813]
UBB+UBE2D4 complex activates RNF4 [SIGNOR; PMID 34199813]
UBB+UBE2E1 complex activates RNF4 [SIGNOR; PMID 34199813]
UBB+UBE2E2 complex activates RNF4 [SIGNOR; PMID 34199813]
UBB+UBE2E3 complex activates RNF4 [SIGNOR; PMID 34199813]
UBB+UBE2G1 complex activates RNF4 [SIGNOR; PMID 34199813]
UBB+UBE2G2 complex activates RNF4 [SIGNOR; PMID 34199813]
UBB+UBE2H complex activates RNF4 [SIGNOR; PMID 34199813]
UBB+UBE2I complex activates RNF4 [SIGNOR; PMID 34199813]
UBB+UBE2J1 complex activates RNF4 [SIGNOR; PMID 34199813]
UBB+UBE2J2 complex activates RNF4 [SIGNOR; PMID 34199813]
UBB+UBE2K complex activates RNF4 [SIGNOR; PMID 34199813]
UBB+UBE2L3 complex activates RNF4 [SIGNOR; PMID 34199813]
UBB+UBE2L5 complex activates RNF4 [SIGNOR; PMID 34199813]
UBB+UBE2L6 complex activates RNF4 [SIGNOR; PMID 34199813]
UBB+UBE2M complex activates RNF4 [SIGNOR; PMID 34199813]
UBB+UBE2N complex activates RNF4 [SIGNOR; PMID 34199813]
UBB+UBE2NL complex activates RNF4 [SIGNOR; PMID 34199813]
UBB+UBE2Q1 complex activates RNF4 [SIGNOR; PMID 34199813]
UBB+UBE2Q2 complex activates RNF4 [SIGNOR; PMID 34199813]
UBB+UBE2R2 complex activates RNF4 [SIGNOR; PMID 34199813]
UBB+UBE2S complex activates RNF4 [SIGNOR; PMID 34199813]
UBB+UBE2T complex activates RNF4 [SIGNOR; PMID 34199813]
UBB+UBE2U complex activates RNF4 [SIGNOR; PMID 34199813]
UBB+UBE2V1 complex activates RNF4 [SIGNOR; PMID 34199813]
UBB+UBE2V2 complex activates RNF4 [SIGNOR; PMID 34199813]
UBB+UBE2W complex activates RNF4 [SIGNOR; PMID 34199813]
UBB+UBE2Z complex activates RNF4 [SIGNOR; PMID 34199813]
UBC+UBE2A complex activates RNF4 [SIGNOR; PMID 34199813]
UBC+UBE2B complex activates RNF4 [SIGNOR; PMID 34199813]
UBC+UBE2C complex activates RNF4 [SIGNOR; PMID 34199813]
UBC+UBE2D1 complex activates RNF4 [SIGNOR; PMID 34199813]
UBC+UBE2D2 complex activates RNF4 [SIGNOR; PMID 34199813]
UBC+UBE2D3 complex activates RNF4 [SIGNOR; PMID 34199813]
UBC+UBE2D4 complex activates RNF4 [SIGNOR; PMID 34199813]
UBC+UBE2E1 complex activates RNF4 [SIGNOR; PMID 34199813]
UBC+UBE2E2 complex activates RNF4 [SIGNOR; PMID 34199813]
UBC+UBE2E3 complex activates RNF4 [SIGNOR; PMID 34199813]
UBC+UBE2G1 complex activates RNF4 [SIGNOR; PMID 34199813]
UBC+UBE2G2 complex activates RNF4 [SIGNOR; PMID 34199813]
UBC+UBE2H complex activates RNF4 [SIGNOR; PMID 34199813]
UBC+UBE2I complex activates RNF4 [SIGNOR; PMID 34199813]
UBC+UBE2J1 complex activates RNF4 [SIGNOR; PMID 34199813]
UBC+UBE2J2 complex activates RNF4 [SIGNOR; PMID 34199813]
UBC+UBE2K complex activates RNF4 [SIGNOR; PMID 34199813]
UBC+UBE2L3 complex activates RNF4 [SIGNOR; PMID 34199813]
UBC+UBE2L5 complex activates RNF4 [SIGNOR; PMID 34199813]
UBC+UBE2L6 complex activates RNF4 [SIGNOR; PMID 34199813]
UBC+UBE2M complex activates RNF4 [SIGNOR; PMID 34199813]
UBC+UBE2N complex activates RNF4 [SIGNOR; PMID 34199813]
UBC+UBE2NL complex activates RNF4 [SIGNOR; PMID 34199813]
UBC+UBE2Q1 complex activates RNF4 [SIGNOR; PMID 34199813]
UBC+UBE2Q2 complex activates RNF4 [SIGNOR; PMID 34199813]
UBC+UBE2R2 complex activates RNF4 [SIGNOR; PMID 34199813]
UBC+UBE2S complex activates RNF4 [SIGNOR; PMID 34199813]
UBC+UBE2T complex activates RNF4 [SIGNOR; PMID 34199813]
UBC+UBE2U complex activates RNF4 [SIGNOR; PMID 34199813]
UBC+UBE2V1 complex activates RNF4 [SIGNOR; PMID 34199813]
UBC+UBE2V2 complex activates RNF4 [SIGNOR; PMID 34199813]
UBC+UBE2W complex activates RNF4 [SIGNOR; PMID 34199813]
UBC+UBE2Z complex activates RNF4 [SIGNOR; PMID 34199813]
Signalling regulators without a cited paper, each activates RNF4: RPS6KA2, STK11 [Wang]
Phosphorylation at Thr26 by CDK2 [PhosphoSite, REACH, RLIMS-P, SIGNOR, Sparser; PMID 25948581]
Phosphorylation at Thr112 by CDK2 [PhosphoSite, REACH, RLIMS-P, SIGNOR, Sparser; PMID 25948581]
Binding partners, no direction known: AR [CancerCellMap, Cui2007, HINT, HPRD, Lit-BM-17, NetPath, SPIKE, Wang; PMID 11719514, 10617653, 9710597, 16713569]; DAXX [BioGRID, HuRI; PMID 29695423]; HMGA1 [HPRD, MPPI; PMID 10713105]; RNF4 [BioGRID, HINT, Lit-BM-17, NetPath; PMID 31059647, 15707587, 21857666, 24656128, 24714598, 24882209, 25960396, 27678051, 31048496, 33188014, 11719514]; SUMO1 [HINT, HuRI, Lit-BM-17; PMID 15707587, 23086935, 24151981, 24844634, 24907272, 34599178]; TCF20 [HPRD, Lit-BM-17; PMID 10849425]; UBE2D1 [BioGRID, HINT, Lit-BM-17, SPIKE; PMID 23504328, 18408734, 21857666, 23560854, 24656128, 24714598, 24882209, 24969970, 26950370, 27678051, 32733036, 33188014, 19549727, 19690564]; UBE2D2 [HINT, Lit-BM-17, SPIKE; PMID 23530056, 23560854, 25960396, 27678051, 31048496, 31087003, 36758106, 19549727, 19690564]; UBE2D3 [HINT, Lit-BM-17, SPIKE; PMID 23530056, 23560854, 27678051, 32360601, 33723063, 34868226, 19549727, 19690564]; UBE2D4 [HINT, Lit-BM-17, SPIKE; PMID 23560854, 19549727, 19690564]; UBE2E1 [BioGRID, HINT, Lit-BM-17, SPIKE; PMID 30282802, 25960396, 19549727]; UBE2E2 [HINT, Lit-BM-17; PMID 25960396, 19549727]; UBE2E3 [HINT, Lit-BM-17, SPIKE; PMID 25960396, 19549727]; UBE2I [Lit-BM-17, SPIKE; PMID 19549727, 20936779]; UBE2N [HINT, Lit-BM-17; PMID 25260751, 26148049, 29642013]; UBE2W [HINT, Lit-BM-17; PMID 23560854, 34326324, 19549727, 19690564]

Intercellular roles and location: intracellular
NetPath pathways: Androgen receptor (AR)